Caption: Tryptophan metabolic pathways. Reproduced from Ref. , and adapted from in Badawy AA-B. Pellagra and alcoholism: a biochemical perspective. Alcohol Alcohol. 2014;49:238–250.
Paper: Assessment of the Human Kynurenine Pathway: Comparisons and Clinical Implications of Ethnic and Gender Differences in Plasma Tryptophan, Kynurenine Metabolites, and Enzyme Expressions at Baseline and After Acute Tryptophan Loading and Depletion. Abdulla A.-B. Badawy, et al. Int J Tryptophan Res. 2016;9:31-49. PMC4981220, F1
Pathway figure: Tryptophan metabolic pathways
